tRNA Charging in Escherichia coli O111:H- str. 11128
Subsystem of iECO111_1330, a genome-scale metabolic model of Escherichia coli O111:H- str. 11128. It holds 22 reactions and 23 genes.

- L-Alanine + ATP + TRNA(Ala) → L-Alanyl-tRNA(Ala) + AMP + Diphosphate in the cytosol. Alanyl-tRNA synthetase (EC 6.1.1.7), encoded by alaS.
- L-Arginine + ATP + TRNA(Arg) → AMP + L-Arginyl-tRNA(Arg) + Diphosphate in the cytosol. Arginyl-tRNA synthetase (EC 6.1.1.19), encoded by argS.
- L-Asparagine + ATP + TRNA Asn → AMP + L-Asparaginyl-tRNA(Asn) + Diphosphate in the cytosol. Asparaginyl-tRNA synthetase (EC 6.1.1.22), encoded by asnS.
- L-Aspartate + ATP + TRNA(Asp) → AMP + L-Aspartyl-tRNA(Asp) + Diphosphate in the cytosol. Aspartyl-tRNA synthetase (EC 6.1.1.12, 6.1.1.23), encoded by aspS.
- ATP + L-Cysteine + TRNA(Cys) → AMP + L-Cysteinyl-tRNA(Cys) + Diphosphate in the cytosol. Cysteinyl-tRNA synthetase (EC 6.1.1.16, 6.1.1.15), encoded by cysS.
- ATP + L-Glutamine + TRNA(Gln) → AMP + L-Glutaminyl-tRNA(Gln) + Diphosphate in the cytosol. Glutaminyl-tRNA synthetase (EC 6.1.1.18), encoded by glnS.
- ATP + L-Histidine + TRNA(His) → AMP + L-Histidyl-tRNA(His) + Diphosphate in the cytosol. Histidyl-tRNA synthetase (EC 6.1.1.21), encoded by hisS.
- ATP + L-Isoleucine + TRNA(Ile) → AMP + L-Isoleucyl-tRNA(Ile) + Diphosphate in the cytosol. Isoleucyl-tRNA synthetase (EC 6.1.1.5), encoded by ileS.
- ATP + L-Leucine + TRNA(Leu) → AMP + L-Leucyl-tRNA(Leu) + Diphosphate in the cytosol. Leucyl-tRNA synthetase (EC 6.1.1.4), encoded by leuS.
- ATP + L-Lysine + TRNA(Lys) → AMP + L-Lysine-tRNA (Lys) + Diphosphate in the cytosol. Lysyl-tRNA synthetase (EC 6.1.1.6), encoded by lysS.
- ATP + L-Methionine + TRNA(Met) → AMP + L-Methionyl-tRNA (Met) + Diphosphate in the cytosol. Methionyl-tRNA synthetase (EC 6.1.1.10), encoded by metG.
- 10-Formyltetrahydrofolate + L-Methionyl-tRNA (Met) → N-Formylmethionyl-tRNA + H+ + 5,6,7,8-Tetrahydrofolate in the cytosol. Methionyl-tRNA formyltransferase (EC 2.1.2.9), encoded by fmt.
- ATP + Glycine + TRNA(Gly) → AMP + Glycyl-tRNA(Gly) + Diphosphate in the cytosol. Glycyl-tRNA synthetase (EC 6.1.1.14), encoded by glyS and glyQ.
- ATP + L-Proline + TRNA(Pro) → AMP + Diphosphate + L-Prolyl-tRNA(Pro) in the cytosol. Prolyl-tRNA synthetase (EC 6.1.1.15), encoded by proS.
- ATP + L-Serine + TRNA(Ser) → AMP + Diphosphate + L-Seryl-tRNA(Ser) in the cytosol. Seryl-tRNA synthetase (EC 6.1.1.11), encoded by serS.
- ATP + L-Serine + TRNA(SeCys) → AMP + Diphosphate + L-Seryl-tRNA(Sec) in the cytosol. Seryl-tRNA synthetase (selenocystein) (EC 6.1.1.11), encoded by serS.
- Selenophosphate + L-Seryl-tRNA(Sec) → H+ + Phosphate + L-Selenocysteinyl-tRNA(Sec) in the cytosol. Selenocysteine synthase (EC 2.9.1.1), encoded by selA.
- ATP + L-Threonine + TRNA(Thr) → AMP + Diphosphate + L-Threonyl-tRNA(Thr) in the cytosol. Threonyl-tRNA synthetase (EC 6.1.1.3), encoded by thrS.
- ATP + TRNA(Tyr) + L-Tyrosine → AMP + Diphosphate + L-Tyrosyl-tRNA(Tyr) in the cytosol. Tyrosyl-tRNA synthetase (EC 6.1.1.1), encoded by tyrS.
- ATP + TRNA(Trp) + L-Tryptophan → AMP + Diphosphate + L-Tryptophanyl-tRNA(Trp) in the cytosol. Tryptophanyl-tRNA synthetase (EC 6.1.1.2), encoded by trpS.
- ATP + L-Phenylalanine + TRNA(Phe) → AMP + L-Phenylalanyl-tRNA(Phe) + Diphosphate in the cytosol. Phenylalanyl-tRNA synthetase (EC 6.1.1.20), encoded by pheT and pheS.
- ATP + TRNA(Val) + L-Valine → AMP + Diphosphate + L-Valyl-tRNA(Val) in the cytosol. Valyl-tRNA synthetase (EC 6.1.1.9), encoded by valS.